ACAP3 (ArfGAP with coiled-coil, ankyrin repeat and PH domains 3)
Signalling relations curated in SPIKE. Organism: Homo sapiens.

- Interacts with: ITGB3BP (Y2H) [PMID 16169070, 17145710]; SLC35G2 (Y2H) [PMID 16169070, 17145710]; EIF6 (IP) [PMID 16169070]